MNXR117991: (N-acetylgalactosaminyl)5-N,N'-diacetylbacillosaminyl-diphospho-undecaprenol synthase

Reaction: 3 UDP-N-acetyl-alpha-D-galactosamine (MNXM1100890) + N-acetyl-alpha-D-galactosaminyl-(1->4)-N-acetyl-alpha-D-galactosaminyl-(1->3)-N,N'-diacetyl-alpha-D-bacillosaminyl-tri-trans,heptacis-undecaprenyl diphosphate (MNXM97088) = 3 UDP (MNXM1102128) + (N-acetylgalactosaminyl)5-N,N'-diacetylbacillosaminyl-diphospho-tri-trans,hepta-cis-undecaprenol (MNXM163985) + 3 H(+) (MNXM1)
Mass and charge balanced.
EC numbers: 2.4.1.-; 2.4.1.292 (GalNAc-alpha-(1->4)-GalNAc-alpha-(1->3)-diNAcBac-PP-undecaprenol alpha-1,4-N-acetyl-D-galactosaminyltransferase)

The same reaction in each source database:
- MetaCyc RXN-13276 ((N-acetylgalactosaminyl)5-N,N'-diacetylbacillosaminyl-diphospho-undecaprenol synthase): 3 UDP-N-acetyl-alpha-D-galactosamine + N-acetyl-D-galactosaminyl-alpha-(1->4)-N-acetyl-D-galactosaminyl-alpha-(1->3)-N,N'-diacetyl-alpha-D-bacillosaminyl-diphospho-tritrans,heptacis-undecaprenol => (N-acetylgalactosaminyl)5-N,N'-diacetylbacillosaminyl-diphospho-tri-trans,hepta-cis-undecaprenol + 3 UDP + 3 H+
- ModelSEED rxn23526 ((N-acetylgalactosaminyl)5-N,N'-diacetylbacillosaminyl-diphospho-undecaprenol synthase; RXN-13276.c): 3 UDP-N-acetyl-D-galactosamine + (N-acetylgalactosaminyl)2-N,N'-diacetylbacillosaminyl-diphospho-di-trans,octa-cis-undecaprenol = 3 UDP + (N-acetylgalactosaminyl)5-N,N'-diacetylbacillosaminyl-diphospho-di-trans,octa-cis-undecaprenol
- ModelSEED rxn48088 ((N-acetylgalactosaminyl)5-N,N'-diacetylbacillosaminyl-diphospho-undecaprenol synthase): (N-acetylgalactosaminyl)2-N,N'-diacetylbacillosaminyl-diphospho-di-trans,octa-cis-undecaprenol + 3 UDP-GalNAc = 3 UDP + (N-acetylgalactosaminyl)5-N,N'-diacetylbacillosaminyl-diphospho-di-trans,octa-cis-undecaprenol
